Complex: Cav3-Ptgs2 complex
Organism: Rattus norvegicus
Source: CORUM 5.0

Subunits:
1. Cav3
2. Ptgs2